MNXR172520: alcohol dehydrogenase (azurin)

Reaction: butanal (MNXM1017) + Reduced azurin (MNXM734753) = butan-1-ol (MNXM3230) + Oxidized azurin (MNXM731169)
Not balanced or not checked.
EC numbers: 1.1.9.1 (alcohol dehydrogenase (azurin))

The same reaction in each source database:
- SABIO-RK 14685: 1-Butanol + Oxidized azurin = Butanal + Reduced azurin
